MNXR153185: Cyclohexa-1,5-dienecarbonyl-CoA hydro-lyase

Reaction: cyclohexa-1,5-diene-1-carbonyl-CoA + H2O = 6-Hydroxycyclohex-1-ene-1-carboxyl-CoA
Not balanced or not checked.
Compounds:
- cyclohexa-1,5-diene-1-carbonyl-CoA (MNXM1657; chebi:57374), C28H38N7O17P3S, charge -4, SMILES CC(C)(COP(=O)([O-])OP(=O)([O-])OC[C@H]1O[C@@H](N2C=NC3=C2N=CN=C3N)[C@H](O)[C@@H]1OP(=O)([O-])[O-])[C@@H](O)C(=O)NCCC(=O)NCCSC(=O)C1=CCCC=C1
- H2O (WATER; mnx:WATER), H2O, charge 0, SMILES [H]O[H]
- 6-Hydroxycyclohex-1-ene-1-carboxyl-CoA (MNXM733399; biggM:6hch1eccoa)
EC numbers: 4.2.1.100 (cyclohexa-1,5-dienecarbonyl-CoA hydratase)

The same reaction in each source database:
- BiGG CHDCCH (Cyclohexa-1,5-dienecarbonyl-CoA hydro-lyase): 6-Hydroxycyclohex-1-ene-1-carboxyl-CoA = H2O H2O + Cyclohexa-1,5-dienecarbonyl-CoA
